Hmgcl: innate immunity interactions
Curated in InnateDB. Organism: Mus musculus.

Irf8 interacts with Hmgcl (physical association; Hmgcl dna). chromatin immunoprecipitation array, macrophage, ascites, PMID 21731497